Organism: Homo sapiens
Type: enzyme
EC: 2.7.11.1, 2.7.10.2
Location: Cytoplasm (Potential)
General function: Involved in protein serine/threonine kinase activity
Specific function: Phosphorylates ZNF622 and may contribute to its redirection to the nucleus. May be involved in the inhibition of spliceosome assembly during mitosis
Domains: Pkinase (PF00069), KA1 (PF02149)

## Associated metabolites
Adenosine triphosphate; ADP

## Gene Ontology
Function: binding; protein kinase activity; protein serine/threonine kinase activity; transferase activity; transferase activity, transferring phosphorus-containing groups; kinase activity; nucleoside binding; purine nucleoside binding; adenyl nucleotide binding; adenyl ribonucleotide binding; atp binding; catalytic activity
Process: metabolic process; phosphorus metabolic process; phosphorylation; phosphate metabolic process; cellular metabolic process; protein amino acid phosphorylation

## References
PMID 15489334, PMID 18669648, PMID 19690332, PMID 18691976, PMID 19369195, PMID 17081983, PMID 15164053, PMID 17344846, PMID 8724849, PMID 11802789, PMID 14699119

Protein: Maternal embryonic leucine zipper kinase (gene MELK, UniProt Q14680, HMDBP01201, locus 9p13.2); also called Protein kinase PK38, hMELK, hPK38